MORF4L1 (mortality factor 4 like 1)
Signalling relations curated in SPIKE. Organism: Homo sapiens.

Member of: NuA4 (complex)
Interacts with: GPR153 (IP) [PMID 17353931]; MRFAP1 (Y2H) [PMID 17145710]; MRFAP1L1 (IP) [PMID 16189514]; EP400 (Y2H) [PMID 17145710]; ACTL6A (Y2H) [PMID 17145710]; MRGBP (Y2H) [PMID 17145710]; RB1 (IP) [PMID 16189514]